MNXR158380: Exo-Alpha-Sialidase

Reaction: beta-D-galactosyl-N-(tetracosanoyl)sphingosine + N-acetyl-beta-neuraminate = Ganglioside GM3 (homo sapiens) + H2O
Not balanced or not checked.
Compounds:
- beta-D-galactosyl-N-(tetracosanoyl)sphingosine (MNXM1105733; chebi:75186), C48H93NO8, charge 0, SMILES CCCCCCCCCCCCC/C=C/[C@@H](O)[C@H](CO[C@@H]1O[C@H](CO)[C@H](O)[C@H](O)[C@H]1O)NC(=O)CCCCCCCCCCCCCCCCCCCCCCC
- N-acetyl-beta-neuraminate (MNXM1106047; chebi:58705), C11H18NO9, charge -1, SMILES CC(=O)N[C@H]1[C@H]([C@H](O)[C@H](O)CO)O[C@](O)(C(=O)[O-])C[C@@H]1O
- Ganglioside GM3 (homo sapiens) (MNXM8636; biggM:gm3_hs), C42H72N2O21*, charge -1, SMILES [*]C(=O)N[C@@H](CO[C@@H]1O[C@H](CO)[C@@H](O[C@@H]2O[C@H](CO)[C@H](O)[C@H](O[C@]3(C(=O)[O-])C[C@H](O)[C@@H](NC(C)=O)C([C@H](O)[C@H](O)CO)O3)[C@H]2O)[C@H](O)[C@H]1O)[C@H](O)/C=C/CCCCCCCCCCCCC
- H2O (WATER; mnx:WATER), H2O, charge 0, SMILES [H]O[H]

The same reaction in each source database:
- BiGG HMR_0825 (Exo-Alpha-Sialidase): N-Acetylneuraminate + Galactosyl glucosyl ceramide = H2O H2O + Ganglioside GM3 (homo sapiens)
- BiGG NEU11l (Sialidase, Lysosomal (Neu1)): N-Acetylneuraminate + Galactosyl glucosyl ceramide = H2O H2O + Ganglioside GM3 (homo sapiens)
- BiGG NEU31e (Sialidase, Plasma Membrane (Neu3)): N-Acetylneuraminate + Galactosyl glucosyl ceramide = H2O H2O + Ganglioside GM3 (homo sapiens)
